Formaldehyde assimilation via RuMP pathway in Staphylococcus haemolyticus (strain JCSC1435)

Class: One-carbon metabolism

Sub-pathway: D-fructose 6-phosphate from D-ribulose 5-phosphate and formaldehyde
Step 1 of 2: 3-hexulose-6-phosphate synthase, gene SH2420, UniProt Q4L3P8, EC 4.1.2.43
  D-ribulose 5-phosphate + formaldehyde = D-arabino-hex-3-ulose 6-phosphate [RHEA:25201]
